RHEA:16829: aldehyde oxidase

Enzyme classification: EC 1.2.3.1, aldehyde oxidase
Equation: an aldehyde + O2 + H2O = a carboxylate + H2O2 + H(+)
Left side:
- an aldehyde [aldehyde]: CHEBI:17478; formula CHOR, charge 0; SMILES *C=O
- O2 [dioxygen]: CHEBI:15379; formula O2, charge 0; SMILES O=O
- H2O [water]: CHEBI:15377; formula H2O, charge 0; SMILES O
Right side:
- a carboxylate [carboxylic acid anion]: CHEBI:29067; formula CO2R, charge -1; SMILES [1*]C(=O)[O-]
- H2O2 [hydrogen peroxide]: CHEBI:16240; formula H2O2, charge 0; SMILES OO
- H(+) [hydron]: CHEBI:15378; formula H, charge 1; SMILES [H+]
Reaction SMILES (left to right): *C([H])=O.O=O.[H]O[H]>>[1*]C(=O)[O-].[H]OO[H].[H+]
Status: approved, chemically balanced.
Gene Ontology function: GO:0004031 aldehyde oxidase activity
Cross-references: MetaCyc ALDEHYDE-OXIDASE-RXN; KEGG R00635
Specific form of: an aldehyde + A + H2O = a carboxylate + AH2 + H(+) (RHEA:56856)
General form of 13 reaction(s):
- indole-3-acetaldehyde + O2 + H2O = (indol-3-yl)acetate + H2O2 + H(+) (RHEA:16277)
- an aromatic aldehyde + O2 + H2O = an aromatic carboxylate + H2O2 + H(+) (RHEA:18569)
- 2-cis-(+)-abscisic aldehyde + O2 + H2O = 2-cis-(+)-abscisate + H2O2 + H(+) (RHEA:20529)
- glyoxal + O2 + H2O = glyoxylate + H2O2 + H(+) (RHEA:33439)
- methylglyoxal + O2 + H2O = pyruvate + H2O2 + H(+) (RHEA:49636)
- retinal + O2 + H2O = retinoate + H2O2 + H(+) (RHEA:56736)
- hexanal + O2 + H2O = hexanoate + H2O2 + H(+) (RHEA:58964)
- malonaldehyde + O2 + H2O = 3-oxopropanoate + H2O2 + H(+) (RHEA:58976)
- citral + O2 + H2O = 3,7-dimethylocta-2,6-dienoate + H2O2 + H(+) (RHEA:58980)
- acrolein + O2 + H2O = acrylate + H2O2 + H(+) (RHEA:58984)
- (E)-4-hydroxynon-2-enal + O2 + H2O = (E)-4-hydroxynon-2-enoate + H2O2 + H(+) (RHEA:58988)
- propanal + O2 + H2O = propanoate + H2O2 + H(+) (RHEA:59000)
- dodecanal + O2 + H2O = dodecanoate + H2O2 + H(+) (RHEA:59004)

Enzymes curated in Swiss-Prot (25 proteins, 12 organisms):
- Arabidopsis thaliana (Mouse-ear cress): AAO4, Aldehyde oxidase 4 (Q7G191; experimental; PMID:19297586, PMID:28188272); GLOX1, Aldehyde oxidase GLOX1 (Q9FYG4; curator inference)
- Homo sapiens (Human): AOX1, Aldehyde oxidase (Q06278; physiological direction left-to-right; experimental; PMID:14709625, PMID:22279051, PMID:26842593)
- Mus musculus (Mouse): Aox3, Aldehyde oxidase 3 (G3X982; physiological direction left-to-right; experimental; PMID:11562361, PMID:18981221, PMID:21705476, PMID:23019336); Aox1, Aldehyde oxidase 1 (O54754; physiological direction left-to-right; experimental; PMID:10190983, PMID:19401776, PMID:23462233, PMID:4256441); Aox4, Aldehyde oxidase 4 (Q3TYQ9; physiological direction left-to-right; experimental; PMID:18981221); Aox2, Aldehyde oxidase 2 (Q5SGK3; physiological direction left-to-right; experimental; PMID:15383531)
- Oryctolagus cuniculus (Rabbit): AOX1, Aldehyde oxidase 1 (P80456; physiological direction left-to-right; experimental; PMID:10190983, PMID:8305467, PMID:9224775)
- Rattus norvegicus (Rat): Aox2, Aldehyde oxidase 2 (Q5QE78; physiological direction left-to-right; by similarity); Aox4, Aldehyde oxidase 4 (Q5QE79; physiological direction left-to-right; by similarity); Aox3, Aldehyde oxidase 3 (Q5QE80; physiological direction left-to-right; experimental; PMID:17353002); Aox1, Aldehyde oxidase 1 (Q9Z0U5; physiological direction left-to-right; experimental; PMID:17353002, PMID:4256441)
- Artemisia annua (Sweet wormwood): Putative aldehyde oxidase Art an 7 (A0A2H4HHY6; curator inference)
- Bos taurus (Bovine): AOX1, Aldehyde oxidase 1 (P48034; physiological direction left-to-right; by similarity)
- Caenorhabditis elegans: gad-3, Probable aldehyde oxidase gad-3 (Q960A1; by similarity)
- Cavia porcellus (Guinea pig): AOX1, Aldehyde oxidase 1 (H9TB17; physiological direction left-to-right; by similarity); AOX4, Aldehyde oxidase 4 (H9TB18; physiological direction left-to-right; by similarity); AOX2, Aldehyde oxidase 2 (H9TB19; physiological direction left-to-right; by similarity)
- Macaca fascicularis (Crab-eating macaque) (Cynomolgus monkey): AOX2, Aldehyde oxidase 2 (C4NYZ3; physiological direction left-to-right; by similarity); AOX1, Aldehyde oxidase 1 (Q5FB27; physiological direction left-to-right; by similarity)
- Oryza sativa subsp. japonica (Rice): Os07g0282300, Probable aldehyde oxidase 4 (Q69R21); Os10g0138100, Probable aldehyde oxidase 1 (Q7XH05); Os03g0790900, Probable aldehyde oxidase 2 (Q852M1); Os03g0790700, Probable aldehyde oxidase 3 (Q852M2)
- Vitis pseudoreticulata (Chinese wild grapevine): GLOX, Aldehyde oxidase GLOX (Q3HRQ2; curator inference)

Literature: PMID:8262244, PMID:9015384, PMID:9224775, PMID:10190983, PMID:5044040, PMID:14659539, PMID:18998731, PMID:19401776
